MNXR206987: reaction in the MetaNetX namespace

Reaction: D-glucuronate + telmisartan = Telmisartan Glucuronide + H2O
Mass and charge balanced.
Compounds:
- D-glucuronate (MNXM1105765; chebi:58720), C6H9O7, charge -1, SMILES O=C([O-])[C@H]1OC(O)[C@H](O)[C@@H](O)[C@@H]1O
- telmisartan (MNXM83542; chebi:9434), C33H30N4O2, charge 0, SMILES CCCC1=NC2=C(C=C(C3=NC4=C(C=CC=C4)N3C)C=C2C)N1CC1=CC=C(C2=CC=CC=C2C(=O)O)C=C1
- Telmisartan Glucuronide (MNXM1560774; vmhM:tlms_glc), C39H37N4O8, charge -1, SMILES CCCC1=NC2=C(C=C(C3=NC4=CC=CC=C4N3C)C=C2C)N1CC1=CC=C(C2=CC=CC=C2C(=O)O[C@H]2OC(C(=O)[O-])[C@H](O)[C@@H](O)[C@@H]2O)C=C1
- H2O (WATER; mnx:WATER), H2O, charge 0, SMILES [H]O[H]

The same reaction in each source database:
- VMH TLMS_GLC_GLCAASE: Water + Telmisartan Glucuronide => h + D-glucuronate + Telmisartan
- VMH TLMS_GLC_GLCAASEe: Water + Telmisartan Glucuronide => D-glucuronate + h + Telmisartan
- VMH TLMS_GLC_GLCAASEepp: Water + Telmisartan Glucuronide => D-glucuronate + h + Telmisartan
